Organism: Proteus mirabilis (strain HI4320)

Sub-pathway: D-fructose 6-phosphate from N-acetylneuraminate
Step 3 of 5: N-acetylmannosamine-6-phosphate 2-epimerase, gene nanE (PMI2978), UniProt B4EZY9, EC 5.1.3.9
  an N-acyl-D-mannosamine 6-phosphate => an N-acyl-D-glucosamine 6-phosphate [RHEA:23932]
  aldehydo-N-acetyl-D-mannosamine 6-phosphate => N-acetyl-D-glucosamine 6-phosphate [RHEA:25257]
  Function: Epimerase involved in the degradation of sialic acid. Converts N-acetylmannosamine-6-phosphate (ManNAc-6-P) to N-acetylglucosamine-6-phosphate (GlcNAc-6-P).
  Evidence for the pathway: by sequence model
Step 5 of 5: Glucosamine-6-phosphate deaminase, gene nagB (PMI0454), UniProt B4ESJ0, EC 3.5.99.6
  alpha-D-glucosamine 6-phosphate + H2O = beta-D-fructose 6-phosphate + NH4(+) [RHEA:12172]
  Regulation: Allosterically activated by N-acetylglucosamine 6-phosphate (GlcNAc6P).
  Evidence for the pathway: by sequence model

Pathway: N-acetylneuraminate degradation (amino-sugar metabolism) in Proteus mirabilis (strain HI4320).
